Variant: CSF3R mutation
KEGG variant 1441v1, Homo sapiens
Type: Loss of function
Gene: CSF3R  granulocyte colony-stimulating factor receptor isoform a precursor

[Variations]
* mutations; OmimVar: 138971

[Networks]
* JAK-STAT signaling (nt06518)

[Diseases]
* Neutropenic disorders (H00100)

[References]
* Triot A et al. Inherited biallelic CSF3R mutations in severe congenital neutropenia. Blood 123:3811-7 (2014) doi:10.1182/blood-2013-11-535419
